CREBBP
Organism: Homo sapiens

Complexes listed under this subunit:
- TCF4, CREBBP [PDB; PDB:2kwf]
- KMT2A, CREBBP [PDB; PDB:2lxs]
- PPARA, CREBBP [PDB; PDB:9iwl]
- PPARG x2, CREBBP x2 [PDB; PDB:7rle]
- CREB1, KMT2A, CREBBP [PDB; PDB:2lxt]
- CREBBP, NCOA3 [PDB; PDB:6es7, PDB:6sqc]
- RXRA, PPARG, NCOA1, CREBBP [PDB; PDB:1rdt]
- IRF3 x2, CREBBP x2 [PDB; PDB:7jfl, PDB:5jem, PDB:1zoq]
- FOXO3-CBP complex: FOXO3, CREBBP [CORUM; PMID 22474372]
- SMAD1-CBP complex: SMAD1, CREBBP [CORUM, Compleat; PMID 10673036]
- CREBBP-KAT2B-MYOD1 complex: MYOD1, CREBBP, KAT2B [CORUM; PMID 9659901]
- SRC-1 complex: RO60, NCOA2, NCOA1, CREBBP [CORUM, Compleat; PMID 11971985]
- CREBBP-SMAD3 hexameric complex: SMAD3, CREBBP [CORUM, Compleat; PMID 17283070]
- TCF4-CTNNB1-CREBBP complex: TCF4, CTNNB1, CREBBP [CORUM, Compleat; PMID 15782138]
- Stat1-alpha-dimer-CBP DNA-protein complex: STAT1, CREBBP [CORUM, Compleat; PMID 8986769]
- CREBBP-SMAD2-SMAD4 pentameric complex: SMAD4, SMAD2, CREBBP [CORUM, Compleat; PMID 17283070]
- CREBBP-SMAD3-SMAD4 pentameric complex: SMAD3, SMAD4, CREBBP [CORUM, Compleat; PMID 17283070]
- SRC-3 complex: IKBKB, CHUK, RO60, NCOA2, CREBBP, IKBKG, NCOA3 [CORUM, Compleat; PMID 11971985]
- CREBBP x2 [PDB; PDB:5mqg, PDB:4nyv, PDB:6alc, PDB:6sxx, PDB:7juo, PDB:5mqe, PDB:8fxa, PDB:6fqo]
- CBP-RARA-RXRA-DNA complex, ligand stimulated: RARA, RXRA, CREBBP [CORUM, Compleat; PMID 8616895]
- CREBBP-SMAD2 hexameric complex: SMAD2 x3, CREBBP x3 [CORUM, Compleat, PDB; PMID 17283070; PDB:7co1, PDB:6m64]